SynGO synapse annotation of Kif3a
Organism: Mus musculus
Type: Gene Ontology causal activity model
Rationale: "KIF3, a member of the kinesin-2 family, forms a heterotrimeric complex that consists of KIF3A, KIF3B, and kinesin-associated protein 3 (KAP3) (Kondo et al., 1994, Teng et al., 2005, Yamazaki et al., 1996)." Authors show that KIF3A is involved in the transport of N-cadherin (Cadherin-2, gene CDH2), a synaptic adhesion molecule, to dendritic spines. Because authors show the KIF3A+KIF3B+KAP3 complex delivers N-cadherin to the postsynapse, postsynaptic localization is implied. This is also shown in PMID:31746486, where the same complex is shown to transport NR2 to the PSD and high resolution imaging shows KIF3B at the postsynapse. Highlights section; - The cargo-bound KIF3A was phosphorylated by specific kinases, PKA and CaMKIIa. - Phosphorylation of the KIF3A upregulates the loading and transport of N-cadherin. - N-cadherin was accumulating in the spine during homeostatic plasticity. - Phospho-KIF3A enhances the N-cadherin accumulation during homeostatic plasticity.. Experimental description: M&M: "Hippocampal and cortical cells were obtained from mouse brains on embryonic day 17."

Annotated activities:
1. activity of Kif3a [PMID 26335646]
   occurs in: postsynapse (part of hippocampal formation) [PMID 26335646]

Gene products: Kif3a